EC 4.2.1.3: aconitate hydratase

Other names: aconitase; cis-aconitase; citrate(isocitrate) hydro-lyase; citrate hydro-lyase
Class: Lyases (EC 4.-.-.-) > Carbon-oxygen lyases (EC 4.2.-.-) > Hydro-lyases (EC 4.2.1.-)
Reaction catalysed:
- citrate = D-threo-isocitrate
Rhea reactions: citrate = D-threo-isocitrate (RHEA:10336)
Comments:
- Besides interconverting citrate and cis-aconitate, it also interconverts cis-aconitate with isocitrate and, hence, interconverts citrate and isocitrate.
- The equilibrium mixture is 91% citrate, 6% isocitrate and 3% aconitate.
- cis-aconitate is used to designate the isomer (Z)-prop-1-ene-1,2,3-tricarboxylate.
- Formerly EC 4.2.1.4.
Cofactors recorded on its proteins: [4Fe-4S] cluster (68)
Pathways recorded on its proteins:
- Carbohydrate metabolism; tricarboxylic acid cycle; isocitrate from oxaloacetate (63)
- Organic acid metabolism; propanoate degradation (44)
- Carbohydrate metabolism; glyoxylate and dicarboxylate metabolism (4)
- Amino-acid biosynthesis; L-lysine biosynthesis via AAA pathway; L-alpha-aminoadipate from 2-oxoglutarate (2)

Swiss-Prot proteins (76 in 60 organisms):
- Arabidopsis thaliana (Mouse-ear cress): ACO1 (Q42560), ACO2 (Q94A28), ACO3 (Q9SIB9)
- Aspergillus fumigatus (strain ATCC MYA-4609 / CBS 101355 / FGSC A1100 / Af293) (Neosartorya fumigata): acoA (Q4WLN1)
- Aspergillus nidulans (strain FGSC A4 / ATCC 38163 / CBS 112.46 / NRRL 194 / M139) (Emericella nidulans): acoA (C8VG90)
- Bacillus subtilis (strain 168): citB (P09339)
- Bos taurus (Bovine): ACO1 (Q0VCU1), ACO2 (P20004)
- Bradyrhizobium diazoefficiens (strain JCM 10833 / BCRC 13528 / IAM 13628 / NBRC 14792 / USDA 110): acnA (P70920)
- Caenorhabditis elegans: aco-1 (Q23500), aco-2 (P34455)
- Candida albicans (strain SC5314 / ATCC MYA-2876) (Yeast): ACO1 (P82611)
- Corynebacterium diphtheriae (strain ATCC 700971 / NCTC 13129 / Biotype gravis): acn (Q6NH63)
- Corynebacterium efficiens (strain DSM 44549 / YS-314 / AJ 12310 / JCM 11189 / NBRC 100395): acn (Q8FTA8)
- Corynebacterium glutamicum (strain ATCC 13032 / DSM 20300 / JCM 1318 / BCRC 11384 / CCUG 27702 / LMG 3730 / NBRC 12168 / NCIMB 10025 / NRRL B-2784 / 534): acn (Q8NQ98), prpD2 (Q8NSL3)
- Corynebacterium jeikeium (strain K411): acn (Q4JVM4)
- Cucumis melo var. conomon (Oriental pickling melon): ACO (Q42669)
- Cucurbita maxima (Pumpkin) (Winter squash): P49608
- Cupriavidus necator (Alcaligenes eutrophus) (Ralstonia eutropha): acnM (Q937N8), prpD (Q937N6)
- Deinococcus radiodurans (strain ATCC 13939 / DSM 20539 / JCM 16871 / CCUG 27074 / LMG 4051 / NBRC 15346 / NCIMB 9279 / VKM B-1422 / R1): acn (Q9RTN7)
- Dictyostelium discoideum (Social amoeba): aco1 (Q54X73), aco2 (Q54XS2)
- Escherichia coli (strain K12): acnA (P25516), acnB (P36683), prpD (P77243)
- Escherichia coli O157:H7: prpD (Q8X693)
- Francisella tularensis subsp. holarctica (strain LVS): acn (Q2A1K3)
- Gallus gallus (Chicken): ACO1 (Q90875)
- Gracilaria gracilis (Red alga): P49609
- Helicobacter pylori (strain ATCC 700392 / 26695) (Campylobacter pylori): acnB (P56418)
- Helicobacter pylori (strain J99 / ATCC 700824) (Campylobacter pylori J99): acnB (Q9ZL64)
- Homo sapiens (Human): ACO1 (P21399), ACO2 (Q99798)
- Legionella pneumophila subsp. pneumophila (strain Philadelphia 1 / ATCC 33152 / DSM 7513): acn (P37032)
- Mus musculus (Mouse): Aco1 (P28271), Aco2 (Q99KI0)
- Mycobacterium avium: acn (O08451)
- Mycobacterium tuberculosis (strain ATCC 25618 / H37Rv): acn (O53166), prpD (O06582)
- Mycobacterium tuberculosis (strain ATCC 35801 / TMC 107 / Erdman): ERDMAN_1266 (H8F0D6)
- Mycolicibacterium smegmatis (strain ATCC 700084 / mc(2)155) (Mycobacterium smegmatis): acnA (A0QX20)
- Oryctolagus cuniculus (Rabbit): ACO1 (Q01059)
- Oryza sativa subsp. japonica (Rice): Os08g0191100 (Q6YZX6)
- Pseudomonas aeruginosa (strain ATCC 15692 / DSM 22644 / CIP 104116 / JCM 14847 / LMG 12228 / 1C / PRS 101 / PAO1): acnA (Q9I3F5), acnB (Q9I2V5)
- Rattus norvegicus (Rat): Aco1 (Q63270), Aco2 (Q9ER34)
- Rickettsia bellii (strain RML369-C): acnA (Q1RKD5)
- Rickettsia conorii (strain ATCC VR-613 / Malish 7): acnA (Q92G90)
- Rickettsia felis (strain ATCC VR-1525 / URRWXCal2) (Rickettsia azadi): acnA (Q4UK20)
- Rickettsia prowazekii (strain Madrid E): acnA (Q9ZCF4)
- Rickettsia typhi (strain ATCC VR-144 / Wilmington): acnA (Q68VV0)
- Saccharomyces cerevisiae (strain ATCC 204508 / S288c) (Baker's yeast): ACO1 (P19414)
- Salmonella typhi: prpD (Q8Z903)
- Salmonella typhimurium (strain LT2 / SGSC1412 / ATCC 700720): acnA (Q8ZP52), acnB (Q8ZRS8), prpD (P74840)
- Schizosaccharomyces pombe (strain 972 / ATCC 24843) (Fission yeast): SPAC24C9.06c (O13966)
- Shewanella oneidensis (strain ATCC 700550 / JCM 31522 / CIP 106686 / LMG 19005 / NCIMB 14063 / MR-1): acnD (Q8EJW3)
- Solanum tuberosum (Potato): O04916
- Staphylococcus aureus (strain COL): acnA (Q5HG69)
- Staphylococcus aureus (strain MRSA252): acnA (Q6GH55)
- Staphylococcus aureus (strain MSSA476): acnA (Q6G9K9)
- Staphylococcus aureus (strain MW2): acnA (P63434)
- Staphylococcus aureus (strain Mu50 / ATCC 700699): acnA (P63433)
- Staphylococcus aureus (strain N315): acnA (P99148)
- Staphylococcus epidermidis (strain ATCC 12228 / FDA PCI 1200): acnA (Q8CPC2)
- Staphylococcus epidermidis (strain ATCC 35984 / DSM 28319 / BCRC 17069 / CCUG 31568 / BM 3577 / RP62A): acnA (Q5HPJ0)
- Streptococcus mutans serotype c (strain ATCC 700610 / UA159): acn (Q59938)
- Streptomyces viridochromogenes (strain DSM 40736 / JCM 4977 / BCRC 1201 / Tue 494): acnA (D9X0I3)
- Sus scrofa (Pig): ACO2 (P16276)
- Synechocystis sp. (strain ATCC 27184 / PCC 6803 / Kazusa): acnB (P74582)
- Thermus thermophilus (strain ATCC 27634 / DSM 579 / HB8): acoA (Q5SMF6)
- Trichophyton mentagrophytes (strain ATCC MYA-4681 / CBS 112371) (Arthroderma benhamiae): ARB_07441 (D4AT77)
